LPP: pathway-derived functional interactions
Reactome functional interaction network. Organism: Homo sapiens.

- LPP acts on [activation] VASP.
- LPP is acted on by [activation] ACTN1.
- LPP is acted on by [expression control] SRF.